Cholestasis
Homo sapiens pathway, WikiPathways WP5238
Classified as: hepatocyte; cholestasis; cholestasis pathway

Genetic causes of cholestasis. The pathway describes the enzymes involved in the bile acid (Ba) uptake and metabolism.

Steps of the pathway (the order is not curated; it follows the arrows of the diagram):
1. HDL leads to Cholesteryl esters
2. Cholesteryl esters is converted to Cholesterol (PMID 16753029)
3. Cholesterol is converted to Bile acid (PMID 23897684)
4. Cholesterol is converted to Chol
5. Bile acid leads to Ba
6. Bile acid stimulates NR1H4 (PMID 26579439)
7. Ba leads to Ba
8. Ba leads to Bile acid
9. Ba leads to HCO3(-)
10. NR1H4 stimulates ABCC2 (PMID 11706036)
11. NR1H4 stimulates (ABCG5, ABCG8) (PMID 15611112)
12. NR1H4 stimulates (ABCG5, ABCG8, ABCB11, Bile canaliculus, ABCC2) (PMID 12971955)
13. NR1H4 leads to [Regulation of BA synthesis and transport] (PMID 17720959)
14. (ABCG5, ABCG8) leads to (ABCG5, ABCG8)
15. LDL leads to Cholesteryl esters
16. Na⁺ leads to Na⁺
17. Acetyl CoA is converted to Cholesterol (catalysed by HMGCR; PMID 19141679, 15535874)
18. Bile acid stimulates NR1H4 (PMID 18927204)
19. NR1H4 inhibits NR1I3 (PMID 22242859)
20. NR1H4 stimulates ABCB4 (PMID 29895698)
21. NR1H4 stimulates PPAR-a (PMID 12554753)
22. NR1I3 stimulates MRP4 (ABCC4) (PMID 21296199)
23. PPAR-a stimulates MRP3 (ABCC3) (PMID 27193034)
24. PPAR-a stimulates MRP4 (ABCC4) (PMID 16467456)
25. PPAR-a stimulates ABCB4 (PMID 24122873)
26. ATP8B1 stimulates NR1H4 (PMID 19381753)
27. Na⁺ leads to Ba
28. Cations leads to HCO3(-)
29. ABCB4 -> ABCB4 (transcription/translation) (stimulated by NR1H4:RXRA complex; PMID 14527955, 30896855)
30. ABCB11 -> ABCB11 (transcription/translation) (stimulated by NR1H4:RXRA complex; PMID 12519787, 29548878)

Also drawn, without a connecting line: SR-B1 (SCARB1); LDLR; mEH (EPHX1); Tight junction; OATPs (SLCO1A2); GSH; NTCP (SLC10A1); Phospholipids; Bile canaliculus; OCT1 (SLC22A1)

Gene products (19): ABCG5, NR1I3, ABCG8, ABCB11, NR1H4, ABCC2, EPHX1, SLCO1A2, HMGCR, TJP2, ABCB4, RXRA, ATP8B1, SLC10A1, SLC22A1, ABCC3, ABCC4, LDLR, SCARB1

Small molecules: Cations (CHEBI:25697), Cholesterol (CHEBI:16113), Na⁺ (CHEBI:29101), Ba (CHEBI:22868), PPAR-a (CHEBI:70782), Phospholipids (CHEBI:16247), HDL (CHEBI:39025), Cholesteryl esters (CHEBI:17002), Acetyl CoA (ChEBI 15351), LDL (CHEBI:39026), HCO3(-) (CHEBI:17544), GSH (CHEBI:16856), Bile acid (ChEBI 3098), Chol (CHEBI:16113)

Linked pathways: Regulation of BA synthesis and transport
Diagram labels: Hepatocyte; (Alternative BA export); (BA uptake); (Biliary secretion - normal state); Transcription - Translation
Notes on components:
- ABCB11: Bile salt export pump
- NR1H4: Farnesoid X Receptor
- ABCC2: Multidrug resistance-associated protein 2
- mEH (EPHX1): microsomal epoxide hydrolase
- OATPs (SLCO1A2): Solute carrier organic anion transporter family member
- TJP2: Tight junction protein ZO-2
- ABCB4: Multidrug resistance protein 3
- RXRA: Retinoid X receptor
- ATP8B1: familial intrahepatic cholestasis 1
- NTCP (SLC10A1): sodium/bile acid cotransporter
- OCT1 (SLC22A1): Organic cation transporter 1
- MRP3 (ABCC3): Multidrug resistance associated protein 3
- MRP4 (ABCC4): Multidrug resistance associated protein 4
- LDLR: microsomal epoxide hydrolase
- SR-B1 (SCARB1): Scavenger receptor class B member 1
References:
- Pineda Torra I et al. (2003) Bile acids induce the expression of the human peroxisome proliferator-activated receptor alpha gene via activation of the farnesoid X receptor. Mol Endocrinol. PMID 12554753
- Renga B et al. (2011) Farnesoid X receptor suppresses constitutive androstane receptor activity at the multidrug resistance protein-4promoter. Biochim Biophys Acta. PMID 21296199
- Ghonem NS et al. (2014) Peroxisome proliferator-activated receptor α activates human multidrug resistance transporter 3/ATP-binding cassette protein subfamily B4 transcription and increases rat biliary phosphatidylcholine secretion. Hepatology. PMID 24122873
- Gautherot J et al. (2018) Thyroid hormone receptor β1 stimulatesABCB4to increase biliary phosphatidylcholine excretion in mice. J Lipid Res. PMID 29895698
- Eloranta JJ et al. (2008) The role of FXR in disorders of bile acid homeostasis. Physiology (Bethesda). PMID 18927204
- Chang TY et al. (2009) Acyl-coenzyme A:cholesterol acyltransferases. Am J Physiol Endocrinol Metab. PMID 19141679
- Hiebl V et al. (2018) Natural products as modulators of the nuclear receptors and metabolic sensors LXR, FXR and RXR. Biotechnol Adv. PMID 29548878
- Friesen JA et al. (2004) The 3-hydroxy-3-methylglutaryl coenzyme-A (HMG-CoA) reductases. Genome Biol. PMID 15535874
- Kast HR et al. (2002) Regulation of multidrug resistance-associated protein 2 (ABCC2) by the nuclear receptors pregnane X receptor, farnesoid X-activated receptor, and constitutive androstane receptor. J Biol Chem. PMID 11706036
- Chiang JY (2013) Bile acid metabolism and signaling. Compr Physiol. PMID 23897684
- Moffit JS et al. (2006) Induction of hepatic transporters multidrug resistance-associated proteins (Mrp) 3 and 4 by clofibrate is regulated by peroxisome proliferator-activated receptor alpha. J Pharmacol Exp Ther. PMID 16467456
- Chang TY et al. (2006) Cholesterol sensing, trafficking, and esterification. Annu Rev Cell Dev Biol. PMID 16753029
- Kim I et al. (2007) Differential regulation of bile acid homeostasis by the farnesoid X receptor in liverand intestine. J Lipid Res. PMID 17720959
- Koh S et al. (2009) FIC1-mediated stimulation of FXR activity is decreased with PFIC1 mutations in HepG2 cells. J Gastroenterol. PMID 19381753
- Ding L et al. (2015) Bile acid nuclear receptor FXR and digestive system diseases. Acta Pharm Sin B. PMID 26579439
- Fiorucci S et al. (2012) Development of FXR, PXR and CAR agonists and antagonists for treatment of liver disorders. Curr Top Med Chem. PMID 22242859
- Huang L et al. (2003) Farnesoid X receptor activates transcription of the phospholipid pump MDR3. J Biol Chem. PMID 14527955
- Yu L et al. (2005) Expression of ABCG5 and ABCG8 is required for regulation of biliary cholesterol secretion. J Biol Chem. PMID 15611112
- Zollner G et al. (2003) Role of nuclear bile acid receptor, FXR, in adaptive ABC transporter regulation by cholic and ursodeoxycholic acid in mouse liver, kidney and intestine. J Hepatol. PMID 12971955
- Dong B et al. (2019) Activation of FXR by obeticholic acid induces hepatic gene expression of SR-BI through a novel mechanism of transcriptional synergy with the nuclear receptor LXR. Int J Mol Med. PMID 30896855
- Kassam A et al. (2003) Retinoid X receptor (RXR) agonist-induced antagonism of farnesoid X receptor (FXR) activity due to absence of coactivator recruitment and decreased DNA binding. J Biol Chem. PMID 12519787
- More VR et al. (2017) PPAR-α, a lipid-sensing transcription factor, regulates blood-brain barrier efflux transporter expression. J Cereb Blood Flow Metab. PMID 27193034